MNXR153444: 2-dehydro-3-deoxy-6-phospho-D-gluconate D-glyceraldehyde-3-phosphate-lyase (pyruvate-forming)

Reaction: D-glyceraldehyde 3-phosphate + pyruvate = 2-dehydro-3-deoxy-6-phospho-D-gluconate
Mass and charge balanced.
Compounds:
- D-glyceraldehyde 3-phosphate (MNXM1372045; chebi:59776), C3H5O6P, charge -2, SMILES O=C[C@H](O)COP(=O)([O-])[O-]
- pyruvate (MNXM23; chebi:15361), C3H3O3, charge -1, SMILES CC(=O)C(=O)[O-]
- 2-dehydro-3-deoxy-6-phospho-D-gluconate (MNXM649; chebi:57569), C6H8O9P, charge -3, SMILES O=C([O-])C(=O)C[C@H](O)[C@H](O)COP(=O)([O-])[O-]
EC numbers: 4.1.2.-; 4.1.2.14 (2-dehydro-3-deoxy-phosphogluconate aldolase); 4.1.2.55 (2-dehydro-3-deoxy-phosphogluconate/2-dehydro-3-deoxy-6-phosphogalactonate aldolase)

The same reaction in each source database:
- KEGG R05605 (2-dehydro-3-deoxy-6-phospho-D-gluconate D-glyceraldehyde-3-phosphate-lyase (pyruvate-forming)): 2-Dehydro-3-deoxy-6-phospho-D-gluconate <=> D-Glyceraldehyde 3-phosphate + Pyruvate
- MetaCyc KDPGALDOL-RXN: 2-dehydro-3-deoxy-D-gluconate 6-phosphate => D-glyceraldehyde 3-phosphate + pyruvate
- Rhea 17089: 2-dehydro-3-deoxy-6-phospho-D-gluconate = D-glyceraldehyde 3-phosphate + pyruvate
- ModelSEED rxn03884 (2-dehydro-3-deoxy-D-gluconate-6-phosphate D-glyceraldehyde-3-phosphate-lyase; 2-dehydro-3-deoxy-6-phospho-D-gluconate D-glyceraldehyde-3-phosphate-lyase (pyruvate-forming); 2-dehydro-3-deoxy-D-gluconate-6-phosphate; 2-dehydro-3-deoxy-D-gluconate-6-phosphate D-glyceraldehyde-3-phosphate-lyase (pyruvate-forming); 2-dehydro-3-deoxy-phosphogluconate aldolase; 2-dehydro-3-deoxy-phosphogluconatealdolase; 2-dehydro-3-deoxyphosphogluconate aldolase; 2-keto-3-deoxy-6-phosphogluconate aldolase; 2-keto-3-deoxy-6-phosphogluconic aldolase; 2-keto-3-deoxygluconate-6-P-aldolase; 2-keto-3-deoxygluconate-6-phosphate aldolase; 2-oxo-3-deoxy-6-phosphogluconate aldolase; 6-phospho-2-keto-3-deoxygluconate aldolase; D-glyceraldehyde-3-phosphate-lyase; KDPG aldolase; ODPG aldolase; R05605; phospho-2-keto-3-deoxygluconate aldolase; phospho-2-keto-3-deoxygluconic aldolase): 2-Keto-3-deoxy-6-phosphogluconate = Pyruvate + Glyceraldehyde3-phosphate
- VMH EDA: 2-Dehydro-3-deoxy-D-gluconate 6-phosphate => Pyruvate + Glyceraldehyde 3-phosphate
- VMH EDA_R: 2-Dehydro-3-deoxy-D-gluconate 6-phosphate => Pyruvate + Glyceraldehyde 3-phosphate
